Reaction: 3-hydroxyanthranilate + (6R)-L-erythro-6,7-dihydrobiopterin + H2O = (6R)-L-erythro-5,6,7,8-tetrahydrobiopterin + anthranilate + O2
Mass and charge balanced.
Compounds:
- 3-hydroxyanthranilate (MNXM1108156; chebi:36559), C7H6NO3, charge -1, SMILES NC1=C(C(=O)[O-])C=CC=C1O
- (6R)-L-erythro-6,7-dihydrobiopterin (MNXM730235; chebi:43120), C9H13N5O3, charge 0, SMILES C[C@H](O)[C@H](O)[C@H]1CNC2=NC(N)=NC(=O)C2=N1
- H2O (WATER; mnx:WATER), H2O, charge 0, SMILES [H]O[H]
- (6R)-L-erythro-5,6,7,8-tetrahydrobiopterin (MNXM1364259; chebi:59560), C9H15N5O3, charge 0, SMILES C[C@H](O)[C@H](O)[C@H]1CNC2=C(N1)C(=O)NC(N)=N2
- anthranilate (MNXM188; chebi:16567), C7H6NO2, charge -1, SMILES NC1=C(C(=O)[O-])C=CC=C1
- O2 (MNXM735438; chebi:15379), O2, charge 0, SMILES O=O

The same reaction in each source database:
- ModelSEED: O2 + Anthranilate + Tetrahydrobiopterin = H2O + Dihydrobiopterin + 3-Hydroxyanthranilate

Names: Anthranilate,tetrahydrobiopterin:oxygen oxidoreductase (3-hydroxylating); (3-hydroxylating); Anthranilate,tetrahydrobiopterin:oxygen oxidoreductase; R01816
EC numbers: 1.14.16.3 (Deleted entry)
Source identifiers: ModelSEED rxn01327
MetaNetX MNXR152303
